TAP1: pathway-derived functional interactions
Reactome functional interaction network. Organism: Homo sapiens.

- TAP1 is acted on by [expression control] IRF1, STAT1, STAT2.
- TAP1 is functionally linked, without direction, to [same complex, shared input] B2M, CALR, HLA-A, HLA-B, HLA-C, HLA-E, HLA-F, HLA-G, HLA-H, PDIA3, SEC22B, STX4, TAPBP.
- TAP1 is functionally linked, without direction, to [same complex] TAP2.